Caption: Schematic diagram of the metabolic pathways. The metabolite changes detected by 1H NMR fat body analysis and the pathway referenced to the KEGG database show the interrelationship of the identified metabolic pathways involved in the experimental Eri silkworms. Metabolites in red and green represent decrease and increase in DNJ (0.25% DNJ or 0.5% DNJ) groups, respectively, compared with control silkworms.
Paper: An Evaluation of 1-Deoxynojirimycin Oral Administration in Eri Silkworm through Fat Body Metabolomics Based on 1H Nuclear Magnetic Resonance. Chao-wei Wen, et al. Biomed Res Int. 2016;2016:4676505. PMC4879254, F3
Pathway figure: Schematic diagram of the metabolic pathways
